Curated chemical-gene interactions, Comparative Toxicogenomics Database
Organism: Gallus gallus

Effects on cell and tissue processes:
- the compound inhibits the reaction [3-hydroxyglutaric acid results in increased necrotic cell death], in Embryo, Nonmammalian, Telencephalon, Neurons, Cells, Cultured (PMID 10759157)
- the compound inhibits the reaction [glutaric acid results in increased necrotic cell death], in Embryo, Nonmammalian, Telencephalon, Neurons, Cells, Cultured (PMID 10759157)
- the compound inhibits the reaction [Glutamic Acid results in increased negative regulation of cellular metabolic process], in Cerebellum, Interneurons, Cells, Cultured (PMID 33497742)
- the compound inhibits the reaction [perfluorooctane sulfonic acid promotes the reaction [Glutamic Acid results in increased negative regulation of cellular metabolic process]], in Cerebellum, Interneurons, Cells, Cultured (PMID 33497742)
- the compound inhibits the reaction [perfluorooctane sulfonic acid results in increased negative regulation of cellular metabolic process], in Cerebellum, Interneurons, Cells, Cultured (PMID 33497742)
- the compound inhibits the reaction [Persistent Organic Pollutants promotes the reaction [Glutamic Acid results in increased negative regulation of cellular metabolic process]], in Cerebellum, Interneurons, Cells, Cultured (PMID 33497742)
- the compound inhibits the reaction [Persistent Organic Pollutants results in increased negative regulation of cellular metabolic process], in Cerebellum, Interneurons, Cells, Cultured (PMID 33497742)
- the compound inhibits the reaction [Glutamic Acid results in increased positive regulation of cytosolic calcium ion concentration], in Cerebellum, Interneurons, Cells, Cultured (PMID 33497742)
- the compound inhibits the reaction [perfluorooctane sulfonic acid promotes the reaction [Glutamic Acid results in increased positive regulation of cytosolic calcium ion concentration]], in Cerebellum, Interneurons, Cells, Cultured (PMID 33497742)
- the compound inhibits the reaction [Persistent Organic Pollutants promotes the reaction [Glutamic Acid results in increased positive regulation of cytosolic calcium ion concentration]], in Cerebellum, Interneurons, Cells, Cultured (PMID 33497742)

Compound: Dizocilpine Maleate (MeSH D016291)
